pthlhb (ZFIN:ZDB-GENE-110411-206)
GO-CAM causal activity model. Organism: Danio rerio.

Annotated activities:
- pthlhb acts causally upstream of or within embryonic cranial skeleton morphogenesis [PMID 22761277]
- pthlhb acts causally upstream of or within embryonic viscerocranium morphogenesis [PMID 22761277]